AMP biosynthesis via de novo pathway in Prochlorococcus marinus (strain NATL1A)

Class: Purine metabolism

Sub-pathway: AMP from IMP
Step 1 of 2: Adenylosuccinate synthetase, gene purA (NATL1_05641), UniProt A2C0W6, EC 6.3.4.4
  IMP + L-aspartate + GTP = N(6)-(1,2-dicarboxyethyl)-AMP + GDP + phosphate + 2 H(+) [RHEA:15753]
  Cofactors: Mg(2+)
  Location: Cytoplasm
  Evidence for the pathway: by sequence model
